A lipid-related gene of Mus musculus (LIPID MAPS Proteome Database).

EC Number: 2.3.1.16
Catalytic Activity: Acyl-CoA + acetyl-CoA = CoA + 3-oxoacyl-CoA.
Function: Abolishes BNIP3-mediated apoptosis and mitochondrial damage. {ECO:0000250}.
Pathway: Lipid metabolism; fatty acid metabolism.
Similarity: Belongs to the thiolase family. {ECO:0000305}.
Subcellular Location: Mitochondrion {ECO:0000250}. Note=Colocalizes with BNIP3 in the mitochondria. {ECO:0000250}.
Subunit: Homotetramer. Interacts with BNIP3 (By similarity). {ECO:0000250}.
KEGG pathways: Fatty acid degradation; Fatty acid elongation
GO function: acetyl-CoA C-acyltransferase activity (IEA); poly(A) RNA binding (IEA)
GO process: cellular response to hypoxia (IEA); fatty acid metabolic process (IEA); negative regulation of mitochondrial membrane permeability involved in apoptotic process (IEA); negative regulation of mitochondrial outer membrane permeabilization involved in apoptotic signaling pathway (ISS)
GO component: extracellular vesicular exosome (IEA); mitochondrial inner membrane (IDA); mitochondrion (IDA)
Domains: Thiolase; Thiolase, C-terminal; Thiolase, N-terminal; Thiolase, active site; Thiolase, acyl-enzyme intermediate active site; Thiolase, conserved site; Thiolase-like; Thiolase-like, subgroup

Together, these records describe Acaa2, acetyl-Coenzyme A acyltransferase 2 (mitochondrial 3-oxoacyl-Coenzyme A thiolase) (Mus musculus).